Organism: Homo sapiens
Source: PhosphoSitePlus regulatory sites

Modified sites with a known effect (1):
- K398 ubiquitylation: FWVNPQFkIRLDETD | domain Calpain_III | function: protein degradation; ubiquitination; intracellular localization; activity, inhibited | note: KCTD7?Cullin-3 controls calpain 1 and calpain 2 using diferent polyubiquitination chains at different protein sites | PMID 36964131

Protein: CAPN1 (calpain 1)
Protein type: EC 3.4.22.52; Motility/polarity/chemotaxis; Protease
UniProt: P07384
